Organism: Homo sapiens
Source: DIANA-TarBase

Experimentally supported targets (57):
- ANXA6 (annexin A6)
- ARID2 (AT-rich interaction domain 2)
- ASXL2 (ASXL transcriptional regulator 2)
- BDP1 (BDP1 general transcription factor IIIB subunit)
- BEX1 (brain expressed X-linked 1)
- BMF (Bcl2 modifying factor)
- BTG2 (BTG anti-proliferation factor 2)
- CALU (calumenin)
- CAPNS1 (calpain small subunit 1)
- CDS1 (CDP-diacylglycerol synthase 1)
- CLASP1 (cytoplasmic linker associated protein 1)
- CS (citrate synthase)
- DGCR2 (DiGeorge syndrome critical region gene 2)
- DMTN (dematin actin binding protein)
- DNAJC13 (DnaJ heat shock protein family (Hsp40) member C13)
- DYRK2 (dual specificity tyrosine phosphorylation regulated kinase 2)
- DYRK3 (dual specificity tyrosine phosphorylation regulated kinase 3)
- ESD (esterase D)
- GGNBP2 (gametogenetin binding protein 2)
- GOLGB1 (golgin B1)
- GPRC5B (G protein-coupled receptor class C group 5 member B)
- H2BC21 (H2B clustered histone 21)
- HERC1 (HECT and RLD domain containing E3 ubiquitin protein ligase family member 1)
- HIVEP3 (HIVEP zinc finger 3)
- IDS (iduronate 2-sulfatase)
- KLHL1 (kelch like family member 1)
- KMT2D (lysine methyltransferase 2D)
- LZTS3 (leucine zipper tumor suppressor family member 3)
- MAPK8IP2 (mitogen-activated protein kinase 8 interacting protein 2)
- MYRF (myelin regulatory factor)
- NCOA2 (nuclear receptor coactivator 2)
- NEXMIF (neurite extension and migration factor)
- NOL4L (nucleolar protein 4 like)
- NR4A2 (nuclear receptor subfamily 4 group A member 2)
- PCDHGA4 (protocadherin gamma subfamily A, 4)
- PCSK1 (proprotein convertase subtilisin/kexin type 1)
- PDLIM5 (PDZ and LIM domain 5)
- PHLPP1 (PH domain and leucine rich repeat protein phosphatase 1)
- PPP1R15B (protein phosphatase 1 regulatory subunit 15B)
- PPY (pancreatic polypeptide)
- PTPRF (protein tyrosine phosphatase receptor type F)
- RAP1GAP2 (RAP1 GTPase activating protein 2)
- RELA (RELA proto-oncogene, NF-kB subunit)
- RNASEL (ribonuclease L)
- RPL22 (ribosomal protein L22)
- SEC23B (SEC23 homolog B, COPII component)
- SETD5 (SET domain containing 5)
- SHC1 (SHC adaptor protein 1)
- SLC34A2 (solute carrier family 34 member 2)
- STAT6 (signal transducer and activator of transcription 6)
- SUSD6 (sushi domain containing 6)
- SYT11 (synaptotagmin 11)
- TIMP1 (TIMP metallopeptidase inhibitor 1)
- TJP2 (tight junction protein 2)
- TMEM230 (transmembrane protein 230)
- TSC22D2 (TSC22 domain family member 2)
- YIPF5 (Yip1 domain family member 5)

microRNA: hsa-miR-320e
